Genetic Polymorphisms of a Novel Vascular Susceptibility Gene, Ninjurin2 (NINJ2), Are Associated with a Decreased Risk of Alzheimer's Disease
Genetic Polymorphisms of a Novel Vascular Susceptibility Gene, Ninjurin2 (NINJ2), Are Associated with a Decreased Risk of Alzheimer's Disease. Kun-Pei Lin, et al. PLoS One. 2011;6(6):e20573. PMC3108950, F2

Solid lines indicated pathways have been well documented; dotted lines indicated speculated pathway. NFT denotes neurofibrillar tangle. Aβ denotes beta amyloid.
